# Annexin A8 (gene ANXA8, UniProt Q95L54, BMDBP02750)

Organism: Bos taurus
Type: enzyme
General function: Involved in calcium ion binding
Specific function: This protein is an anticoagulant protein that acts as an indirect inhibitor of the thromboplastin-specific complex, which is involved in the blood coagulation cascade.

## Associated metabolites
Calcium